Complex: RXRbeta-LXRbeta nuclear hormone receptor complex
Organism: Homo sapiens
Complex Portal accession: CPX-652
Also called: NR2B2-NR1H2 complex
Assembly: Heterodimer

Member of the nuclear receptor (NR) family of ligand-regulated transcription factor complexes controlling the expression of numerous genes with a role in cellular differentiation, proliferation and apoptosis. Liver X receptors (LXR) function as transcription factors that mediate cholesterol, glucose and lipid metabolism and reverse cholesterol transport. The 9-cis retinoic acid receptor (retinoid X receptor, RXR) is an important member of the nuclear receptor family because it forms heterodimers with many other receptors, including the all-trans retinoic acid receptor (RAR). The effects of ligands on LXR, RXR, and other NRs are mediated through the ligand-binding domain (LBD). Upon ligand binding, the LBD undergoes a conformational change that results in the release of corepressors, the recruitment of coactivators, and the activation of transcription.

Properties: All RXR heterodimers cooperatively bind response elements composed of two hexameric half-sites arranged in a direct repeat configuration with characteristic inter-half-site spacings of 1-5 base-pairs (known as DR1-DR5, respectively), giving the complex specificity for a 12-mer motif. DR motifs are asymmetric and can be read in one direction only. RXR and partner NR first dimerize, then bind to the DNA which involves polar functional groups in the minor grooves of DNA, as well as a well-ordered hydration spine associating with the DNA structure. A minor groove compression at the protein-protein junction is also electrostatically favorable. RXR-LXR complexes preferentially bind DR4. RXR and partner NR first dimerize, then bind to the DNA which involves polar functional groups in the minor grooves of DNA, as well as a well-ordered hydration spine associating with the DNA structure. A minor groove compression at the protein-protein junction is also electrostatically favorable. The LBDs share a common, mainly alpha-helical, fold that embeds a hydrophopic ligand-binding pocket. Ligands can affect the conformation of the ligand-dependent activation function 2 (AF-2) residing in the C-terminal alpha helix. An agonist allows this alpha helix to cover the ligand-binding pocket, thereby providing one of the sides in the coactivator-binding pocket. Conversely, an antagonist induces a conformation change blocking the coactivator-binding site and/or leading to recruitment of corepressors.

Gene Ontology: retinoic acid binding (GO:0001972); DNA-binding transcription factor activity, RNA polymerase II-specific (GO:0000981); mRNA transcription from RNA polymerase II promoter (GO:0042789); retinoic acid-responsive element binding (GO:0044323); positive regulation of transcription from RNA polymerase II promoter (GO:0045944); hormone-mediated signaling pathway (GO:0009755); oxysterol binding (GO:0008142); RNA polymerase II transcription factor complex (GO:0090575)

Components:
1. RXRB (Retinoic acid receptor RXR-beta, UniProt P28702), 1 copy
2. NR1H2 (Oxysterols receptor LXR-beta, UniProt P55055), 1 copy

Ligands: 9-cis-retinoic acid (CHEBI:50648); oxysterol (CHEBI:53030)
PDB structures: 5kya, 5kyj
Evidence: physical interaction evidence used in manual assertion (ECO:0000353); wwpdb:5hjp
References: PMID 27011007, PMID 25271621